A human signalling or metabolic network element (an asterisk marks a variant)

Definition
SLIT2 == ROBO2 -> SRGAP1 -| (MYH9/10/14+MYL9/12+MYL6)

Steps
1. SLIT2 forms a complex with ROBO2.
2. ROBO2 activates SRGAP1.
3. SRGAP1 inhibits (MYH9/10/14+MYL9/12+MYL6) ((MYH9, MYH10, MYH14)+(MYL9, MYL12A, MYL12B)+(MYL6, MYL6B)).

Genes
SLIT2; slit guidance ligand 2 (GeneID 9353)
ROBO2; roundabout guidance receptor 2 (GeneID 6092)
SRGAP1; SLIT-ROBO Rho GTPase activating protein 1 (GeneID 57522)
MYH9; myosin heavy chain 9 (GeneID 4627)
MYH10; myosin heavy chain 10 (GeneID 4628)
MYH14; myosin heavy chain 14 (GeneID 79784)
MYL9; myosin light chain 9 (GeneID 10398)
MYL12A; myosin light chain 12A (GeneID 10627)
MYL12B; myosin light chain 12B (GeneID 103910)
MYL6; myosin light chain 6 (GeneID 4637)
MYL6B; myosin light chain 6B (GeneID 140465)

Name of this network: SLIT-ROBO-SRGAP1 signaling in podocyte
KEGG network element N01944, Homo sapiens
Type: Reference

Network maps
IgSF CAM signaling (nt06546)

Pathways
IGSF CAM signaling (hsa04517)

References
Feng L et al. Role of the SLIT-ROBO signaling pathway in renal pathophysiology and various renal diseases. Front Physiol 14:1226341 (2023) doi:10.3389/fphys.2023.1226341
